Reactive oxygen species promote health and lifespan
Do You Remember Mitochondria?. Flavia Messina, et al. Front Physiol. 2020;11:271. PMC7119339, FIGURE 1

Reactive oxygen species promote health and lifespan. (A) Multiple mitochondria converging stresses results in an increased production of mitochondrial reactive oxygen species (mtROS), which are able to activate a transcriptional retrograde response, between the organelle and the nucleus, linking mtROS to nuclear events. The result of this pathway is an increased cell stress resistance that can extend health and lifespan. (B) This effect relies on a mitochondrial process called mitohormesis, in which mtROS engages a non-linear response (green), instead of the linear response (red) postulated by the classical free radical theory of aging. The mitohormetic response (green) is characterized by health span-promoting effects at low mtROS doses, while cellular and systemic damage are the consequence of higher mtROS doses.
